Ortholog: LIM homeobox protein 6/8
KEGG ortholog K09375
Symbol: LHX6_8

[Functional classification]
KEGG Orthology (KO) > Brite Hierarchies > Protein families: genetic information processing > Transcription factors
Transcription factors > Eukaryotic type > Helix-turn-helix > Homeo domain LIM

[Genes in model organisms]
Homo sapiens (human): LHX6, LHX8
Mus musculus (house mouse): Lhx6, Lhx8
Rattus norvegicus (rat): Lhx6, Lhx8
Danio rerio (zebrafish): lhx8a, lhx6a, 799481

[References]
Flandin P et al. Lhx6 and Lhx8 coordinately induce neuronal expression of Shh that controls the generation of interneuron progenitors. Neuron 70:939-50 (2011) doi:10.1016/j.neuron.2011.04.020
